Organism: Escherichia coli K-12 MG1655
Source: sRNATarBase 3

Repressed targets (1):
- gadE, DNA-binding transcriptional activator GadE: mRNA target

Small RNA: arrS
Regulator gene: ncRNA
